ZNF317: pathway-derived functional interactions
Reactome functional interaction network. Organism: Homo sapiens.

- ZNF317 is acted on by [expression control] ELF1.